Caption: A) Schematic illustration of CA4‐NPs designed to enhance tumor retention of the vascular‐disrupting agent CA4P. CA4P treatment induces tumor hypoxia, leading to upregulated expression of HIF‐1α and PD‐L1. Combination therapy with intratumoral anti‐PD‐L1 counters this hypoxia‐driven immunosuppression, thereby enhancing T‐cell‐mediated antitumor immune responses.[ 67 ] Copyright 2020, American Chemical Society. B) Schematic and representative TEM image illustrating nano‐CaH2 and its mechanism of action in hydrogen‐immunotherapy within a mouse xenograft model. Nano‐CaH2 reacts with water to release hydrogen gas (H2), calcium ions (Ca2⁺), and hydroxide ions (OH−), neutralizing tumor acidity and triggering immunogenic cell death (ICD). This process induces oxidative stress, mitochondrial dysfunction, and immune activation, significantly promoting activation of DCs as well as infiltration of CD8⁺ and CD4⁺ T cells. Reproduced with permission.[ 20 ] Copyright 2022, Cell Press. C) Schematic representation illustrating the multifunctional nanozyme F@D‐CHTP SN‐MF, featuring exposed Cu‐O2 sites, in combination with fruquintinib (a VEGFR inhibitor) and MSA‐2 (a STING agonist). This nanozyme induces ferroptosis and cuproptosis through reactive oxygen species (ROS) generation. Concurrently, MSA‐2 activates the STING signaling pathway, and fruquintinib normalizes tumor vasculature, enhancing immune cell infiltration. This synergistic approach effectively remodels the tumor microenvironment from an immunosuppressive “cold” state to an immunologically active “hot” state, promoting robust T‐cell infiltration and potent antitumor efficacy.[ 68 ] Copyright 2025, Cell Press
Paper: In Situ Vaccines in the Era of Cancer Immunotherapy: Conceptual Innovation and Clinical Translation. Yiru Shi, et al. Adv Sci (Weinh). 2025 Oct;12(37). PMC12499475, F6
Pathway figure: A) Schematic illustration of CA4‐NPs designed to enhance tumor retention of the vascular‐disrupting agent CA4P
